EC 1.1.2.3: L-lactate dehydrogenase (cytochrome) (BRENDA) (part 3 of 4)
Reaction: (S)-lactate + 2 ferricytochrome c = pyruvate + 2 ferrocytochrome c + 2 H+

Protein in Ogataea angusta: studied in [Gaida 2003, Smutok 2005, Smutok 2007, Smutok 2011]; 356; K-105 [Smutok 2006]; i.e. Pichia angusa, gene CYB2 [Dmitruk 2008]; HPODL_00048 (W1QKE8) [Smutok 2013, Karkovska 2015]
Natural substrates and products in Ogataea angusta: L-lactate + ferricytochrome c -> pyruvate + ferrocytochrome c + H+ [Dmitruk 2008]; (S)-lactate + 2 ferricytochrome c -> pyruvate + 2 ferrocytochrome c + 2 H+ [Smutok 2011, Smutok 2013]; chromate-reducing ability of enzyme-overproducing recombinant cells, the highest chromate-reducing activity of the cells is achieved in the presence of 2,6-dichlorophenolindophenol [Smutok 2011]; (S)-lactate + 2 flavocytochrome b2 -> pyruvate + 2 ferrocytochrome c + 2 H+ [Smutok 2013]
Substrates and products in Ogataea angusta: L-lactate + potassium ferricyanide -> pyruvate + potassium ferrocyanide + H+ [Smutok 2007]; (S)-lactate + K3[Fe(CN)6] -> ? [Smutok 2011]; the enzyme has absolute specificity for L-lactate, yet is non-selective with respect to its electron acceptor [Smutok 2011]; development and evaluation of an enzymatic method exploiting an enzymatic oxidation of L-lactate to pyruvate coupled with nitrotetrazolium blue (NTZB) reduction to a colored product, formazan, overview. The main advantages of the proposed method when compared to the LDH (EC 1.1.1.27)-based routine approaches are a higher sensitivity, simple procedure of analysis, usage of inexpensive, nontoxic reagents, and small amount of the enzyme. The enzyme is absolutely specific for L-lactate [Smutok 2013]
Cofactors in Ogataea angusta: cytochrome c [Dmitruk 2008]; 2,6-dichlorophenolindophenol [Smutok 2011]; ferricytochrome c [Smutok 2011, Smutok 2013]; flavocytochrome b2 [Smutok 2013]; FMN (each of the four subunits contains a flavin mononucleotide prosthetic group) [Smutok 2013]; heme (each of the four subunits contains a beta-type heme) [Smutok 2013]
KM in Ogataea angusta: 0.33 mM for L-lactate (sensor based on the inital Hansenula polymorpha C-105 cells) [Smutok 2007]; 3.02 mM for L-lactate (biosensor based on recombinant yeast FCb2cells) [Smutok 2007]; 2.09 mM for (S)-lactate (pH 7.0, 20°C) [Smutok 2011]
Specific activity in Ogataea angusta: 0.43 µmol/min/mg (+/-0.05, cell-free extract) [Smutok 2006]; 0.51 µmol/min/mg (+/- 0.03, cell-free extract) [Smutok 2006]; 3 µmol/min/mg (cell-free extract from recombinant Hansenula polymorpha cell line expressing gene CYB2) [Dmitruk 2008]; 9 µmol/min/mg (purified native enzyme, pH 7.5, 20°C) [Smutok 2011]; 11 µmol/min/mg (crude enzyme, cell-free extracts, pH 7.8, 20°C) [Smutok 2013]; 1.2 µmol/min/mg (recombinant overexpressed enzyme in crude cell-free extract, pH 7.8, 30°C) [Karkovska 2015]; 4.45 µmol/min/mg (recombinant overexpressed enzyme in permeabilized cells, pH 7.8, 30°C) [Karkovska 2015]
Function in Ogataea angusta: physiological function (L-lactate-cytochrome b oxidoreductase catalyses the electron transfer from L-lactate to cytochrome b in yeast mitochondria) [Smutok 2013]
Localisation in Ogataea angusta: mitochondrion [Smutok 2013]
Source tissue in Ogataea angusta: cell culture (optimization of culture conditions for recombinant cells of strain C-105 expressing gene CYB2 and showing increased FCb2 activity) [Dmitruk 2008]
Variants in Ogataea angusta: analysis (a L-lactate-selective microbial biosensor is developed using permeabilized cells of gene-engineered thermotolerant methylotrophic yeast Hansenula polymorpha, over-producing FCb2. The HpCYB2 gene, encoding FCb2, under the control of the strong Hansenula polymorpha alcohol oxidase promoter in the frame of a plasmid for multicopy integration is transformed to the recipient strain Hansenula polymorpha C-105 (gcr1 catX) impaired in glucose repression and devoid of catalase activity. The biosensor based on recombinant yeast cells exhibit a higher Km value (Km: 3.02 mM) and hence expanded linear range toward l-lactate as compared to a similar sensor based on the initial cells of Hansenula polymorpha C-105 (Km: 0.33 mM)) [Smutok 2007]; construction of a lactate-selective microbial sensor based on flavocytochrome b2-enriched yeast cells. Combination of recombinant technology and nanotechnology by recombinant overexpression of the enzyme in Hansenula polymorpha yeast cells additionally enriched by recombinant enzyme bound with gold nanoparticles, FC b2-nAu. The FC b2-nAu-enriched livingand permeabilized yeast cells are used for construction of a bioselective membrane of microbial L-lactate-selective amperometric biosensor. Phenazine methosulfate serves as a free defusing electron transfer mediator which provides effective electron transfer from the reduced enzyme to the electrode surface. The output to L-lactate of FC b2-nAu-enriched permeabilized yeast cells is 2.5fold higher compared to control cells. For intact cells, the treatment with FC b2-nAu results in 1.56fold increased enzymatic activity. For permeabilized cells, the enrichment efficacy is 2.33fold increased. Method evaluation [Karkovska 2015]
Subunits in Ogataea angusta: homotetramer (the enzyme is a tetramer with four identical subunits, each consisting of FMN- and heme-binding domains) [Smutok 2013, Karkovska 2015]
pH optimum in Ogataea angusta: 7.5 (assay at) [Smutok 2007]; 8 (assay at) [Dmitruk 2008]; 6.3-7.5 (assay at) [Smutok 2011]; 7.8 (assay at) [Smutok 2013, Karkovska 2015]
Temperature optimum in Ogataea angusta: 20 °C (assay at) [Smutok 2007, Smutok 2013]; 30 °C (assay at) [Dmitruk 2008, Karkovska 2015]; 20-24 °C (assay at) [Smutok 2011]
Thermal stability in Ogataea angusta: thermostable enzyme [Dmitruk 2008]
Cloning in Ogataea angusta: gene CYB2, expression in the recipient strain Hansenula polymorpha C-105 impaired in glucose repression and devoid of catalase activity, under the control of the strong Hansenula polymorpha alcohol oxidase promoter in a plasmid for multicopy integration, optimization of culture conditions for recombinant cells with increased FCb2 activity [Dmitruk 2008]; recombinant overexpression of the enzyme in Hansenula polymorpha yeast cells additionally enriched by recombinant enzyme bound with gold nanoparticles , FC b2-nAu [Karkovska 2015]
Purification in Ogataea angusta: native enzyme to homogeneity [Smutok 2011]; native enzyme by anion exchange chromatography [Smutok 2013, Karkovska 2015]
Application in Ogataea angusta: analysis sensitive and stable visualization of enzyme activity in cell-free extracts or during purification by by formation of precipitates of Berlin blue [Gaida 2003]; analysis (development of a amperometric biosensor selective to L-lactate, bioanalytical properties are very fast response and high sensitivity and selectivity) [Smutok 2005]; synthesis (the enzyme is potentially important for bioanalytical technologies for highly selective assays of L-lactate in biological fluids and foods) [Dmitruk 2008]; environmental protection (the reductive pathway of the enzyme resulting in formation of less toxic Cr(III)-species is suggested to be the most important among possible mechanisms for chromate biodetoxification) [Smutok 2011]; analysis (enzymatic oxidation of L-lactate catalyzed by flavocytochrome b2 and coupled with formazan production from nitrotetrazolium blue can be used for L-lactate assay in food samples. A high correlation between results of the proposed method and reference ones proves the possibility to use flavocytochrome b2-catalysed reaction for enzymatic measurement of L-lactate in biotechnology and food chemistry) [Smutok 2013]; analysis (lactate-selective microbial sensor based on flavocytochrome b2-enriched yeast cells) [Karkovska 2015]
Names used in Ogataea angusta: FC b2 [Smutok 2006, Smutok 2011, Smutok 2013, Karkovska 2015]; flavocytochrome b2 [Smutok 2006, Smutok 2007, Smutok 2011, Smutok 2013, Karkovska 2015]; L-lactate cytochrome c oxidoreductase [Smutok 2006, Dmitruk 2008]; Fcb2 [Smutok 2007, Dmitruk 2008]; flavocytochrome b [Dmitruk 2008]; L-lactate:cytochrome c-oxidoreductase [Smutok 2011]; L-lactate-cytochrome c oxidoreductase [Smutok 2013]; L-lactate-cytochrome c-oxidoreductase [Karkovska 2015]

Protein in Wickerhamomyces anomalus: studied in [Hatefi 1976, Blazy 1978, Labeyrie 1978, Black 1989, Tegoni 1990]; flavin and heme domain expressed in Escherichia coli [Silvestrini 1993]
Natural substrates and products in Wickerhamomyces anomalus: (S)-lactate + 2 ferricytochrome c -> pyruvate + 2 ferrocytochrome c + 2 H+ [Hatefi 1976, Blazy 1978, Labeyrie 1978, Black 1989, Silvestrini 1993]; (S)-lactate + 2 ferricytochrome c <=> pyruvate + 2 ferrocytochrome c + 2 H+ [Tegoni 1990]
Substrates and products in Wickerhamomyces anomalus: electron acceptors other than ferricytochrome c used [Hatefi 1976, Blazy 1978, Labeyrie 1978, Black 1989, Tegoni 1990, Silvestrini 1993]; ferricyanide used as electron acceptor [Tegoni 1990, Silvestrini 1993]
Cofactors in Wickerhamomyces anomalus: cytochrome c [Hatefi 1976]; FMN (one FMN per subunit) [Hatefi 1976, Labeyrie 1978]; heme (one heme per subunit) [Hatefi 1976, Labeyrie 1978]; electron acceptors other than ferricytochrome c used [Hatefi 1976, Blazy 1978, Labeyrie 1978, Black 1989, Tegoni 1990, Silvestrini 1993]; ferricyanide used as electron acceptor [Tegoni 1990, Silvestrini 1993]
Metals and ions in Wickerhamomyces anomalus: Fe2+ (bound to enzyme) [Hatefi 1976, Blazy 1978, Labeyrie 1978, Black 1989, Tegoni 1990, Silvestrini 1993]
Inhibitors (-) in Wickerhamomyces anomalus: L-lactate (inhibition by excess of substrate, no inhibition with Saccharomyces cerevisiae enzyme) [Hatefi 1976]; D-lactate [Labeyrie 1978]; L-lactate [Labeyrie 1978]; oxalate [Labeyrie 1978]; pyruvate (noncompetitive at low concentrations, uncompetitve at high concentrations) [Tegoni 1990]; L-lactate (40% inhibition at 60 mM) [Silvestrini 1993]
Ki in Wickerhamomyces anomalus: 0.7 mM for oxalate [Labeyrie 1978]; 5.3 mM for D-lactate [Labeyrie 1978]; 45 mM for L-lactate [Labeyrie 1978]; 2-5 mM for pyruvate [Tegoni 1990]
KM in Wickerhamomyces anomalus: 0.4 mM for L-lactate [Labeyrie 1978, Tegoni 1990]; 1.3 mM for L-lactate [Labeyrie 1978]; 20 mM for pyruvate [Tegoni 1990]; 3 mM for L-lactate (with ferricyanide as electron acceptor) [Silvestrini 1993]
Specific activity in Wickerhamomyces anomalus: 895 µmol/min/mg (purified enzyme) [Blazy 1978]
Subunits in Wickerhamomyces anomalus: tetramer (4 * 61000) [Hatefi 1976]; tetramer (4 * 62750, SDS-PAGE) [Blazy 1978]; tetramer (4 * 60000) [Labeyrie 1978]
Molecular weight in Wickerhamomyces anomalus: 61000 Da (4 * 61000) [Hatefi 1976]; 62750 Da (4 * 62750, SDS-PAGE) [Blazy 1978]; 60000 Da (4 * 60000) [Labeyrie 1978]; 220000 Da [Labeyrie 1978]; 56200 Da (calculated from amino acid sequence, cleavage product from 64259 precursor) [Black 1989]
Stability in Wickerhamomyces anomalus: PMSF stabilizes, purification in absence of PMSF yields cleaved form of enzyme [Blazy 1978]
Storage in Wickerhamomyces anomalus: 4°C, saturated ammonium sulfate, under nitrogen, protected from light, stabe [Blazy 1978]; 20°C, 0.2 M phosphate buffer, pH 7.2, 1 mM EDTA, protected from light, 50% loss of activity within 10-20 days [Labeyrie 1978]
Cloning in Wickerhamomyces anomalus: in Escherichia coli JM 101 [Black 1989]; flavin and heme domain expressed in Escherichia coli [Silvestrini 1993]
Purification in Wickerhamomyces anomalus: flavin and heme domain from cloned Escherichia coli [Silvestrini 1993]

Protein in Rhizopus arrhizus: studied in [Pritchard 1971]
Natural substrates and products in Rhizopus arrhizus: (S)-lactate + 2 ferricytochrome c -> pyruvate + 2 ferrocytochrome c + 2 H+ (replaces activity of EC 1.1.1.27 in limited substrate conditions) [Pritchard 1971]
Substrates and products in Rhizopus arrhizus: (S)-lactate + 2 ferricytochrome c -> pyruvate + 2 ferrocytochrome c + 2 H+ (D-isomer not oxidized) [Pritchard 1971]; 2,6-dichlorophenolindophenol, ferricyanide and cytochrome c but not oxygen can serve as electron acceptor, rate of reduction with cytochrome c much slower than with the other possible acceptors, glycolate and L-malate do not serve as substrates [Pritchard 1971]; electron acceptors other than ferricytochrome c used [Pritchard 1971]
Cofactors in Rhizopus arrhizus: cytochrome c [Pritchard 1971]; electron acceptors other than ferricytochrome c used [Pritchard 1971]; NAD+ and NADP+ cannot substitute, 2,6-dichlorophenolindophenol, ferricyanide and cytochrome c but not oxygen can serve as electron acceptor, rate of reduction with cytochrome c much slower than with the other possible acceptors [Pritchard 1971]
Metals and ions in Rhizopus arrhizus: Fe2+ (bound to enzyme) [Pritchard 1971]
Inhibitors (-) in Rhizopus arrhizus: oxalate (complete inhibition, competitive) [Pritchard 1971]
Ki in Rhizopus arrhizus: 0.4 mM for oxalate (10 mM) [Pritchard 1971]; 0.445 mM for oxalate (1 mM) [Pritchard 1971]
KM in Rhizopus arrhizus: 3.85 mM for L-lactate (2,6-dichlorophenolindopenol as electron acceptor) [Pritchard 1971]
Specific activity in Rhizopus arrhizus: 0.055 µmol/min/mg ((S)-lactate with cytochrome c as electron acceptor) [Pritchard 1971]; 0.415 µmol/min/mg (partially purified enzyme with 2,6-dichloroindophenol as electron acceptor) [Pritchard 1971]; 0.72 µmol/min/mg (6-dichloroindophenol as electron acceptor) [Pritchard 1971]
pH optimum in Rhizopus arrhizus: 7.2-8.4 [Pritchard 1971]
pH range in Rhizopus arrhizus: 5.2 (almost no activity) [Pritchard 1971]
Purification in Rhizopus arrhizus: partial [Pritchard 1971]

Protein in Crocus sativus: L. Corm, before, 10 and 30 days after rooting, three isoforms [Keyhani 2004]; three isoforms [Keyhani 2002]
Substrates and products in Crocus sativus: (S)-lactate + cytochrome c -> pyruvate + oxidized cytochrome c [Keyhani 2004]; (S)-lactate + potassium ferricyanide -> pyruvate + potassium ferrocyanide [Keyhani 2004]; L-lactate + ferricyanide -> pyruvate + ferrocyanide + H+ [Keyhani 2002]
Inhibitors (-) in Crocus sativus: ferricyanide [Keyhani 2002]; malate (inhibitory to isoform with activity maximum at pH 9.5) [Keyhani 2002]
KM in Crocus sativus: 0.07 mM for ferricyanide (pH 5.5, isoform with activity maximum at pH 5.5) [Keyhani 2002]; 0.138 mM for ferricyanide (pH 7.5, isoform with activity maximum at pH 7.5) [Keyhani 2002]; 0.27 mM for ferricyanide (pH 9.5, isoform with activity maximum at pH 9.5) [Keyhani 2002]
Localisation in Crocus sativus: soluble [Keyhani 2004]
pH optimum in Crocus sativus: 5.5 (before, after 10 days and 30 days rooting, substrate ferricyanide) [Keyhani 2004]; 7.5 (before, after 30 days rooting, substrate ferricyanide) [Keyhani 2004]; 9.5 (before, after 10 days and 30 days rooting, substrate ferricyanide) [Keyhani 2004]; 5.5 [Keyhani 2002]; 7.5 [Keyhani 2002]; 9.5 [Keyhani 2002]

Protein in Arabidopsis thaliana: studied in [Engqvist 2015]
Natural substrates and products in Arabidopsis thaliana: pyruvate + 2 ferrocytochrome c + 2 H+ -> (S)-lactate + 2 ferricytochrome c [Engqvist 2015]
Substrates and products in Arabidopsis thaliana: GOX3 shows a broad substrate spectrum, with activity toward a range of L-2-hydroxy acids. glycolate oxidase GOX3 uses L-lactate with a similar efficiency to glycolate. No activity with D-lactate [Engqvist 2015]
Cofactors in Arabidopsis thaliana: FMN (prosthetic group) [Engqvist 2015]; the enzyme lacks a heme-binding domain and the cytochrome c-binding domain [Engqvist 2015]
KM in Arabidopsis thaliana: 0.153 mM for (S)-lactate (pH 7.5, 25°C) [Engqvist 2015]
kcat in Arabidopsis thaliana: 14.18 s-1 for (S)-lactate (pH 7.5, 25°C) [Engqvist 2015]
kcat/KM in Arabidopsis thaliana: 74.1 mM-1 s-1 for (S)-lactate (pH 7.5, 25°C) [Engqvist 2015]
Function in Arabidopsis thaliana: evolution (the catalytic domains of GOX3 and CYB2, the yeast L-lactate cytochrome c oxidoreductase, are homologous (40% identity and 57% similarity)) [Engqvist 2015]; of the three glycolate oxidases in Arabidopsis thaliana, only GOX3 can efficiently metabolize L-lactate at low intracellular concentrations [Engqvist 2015]; physiological function (in roots of Arabidopsis thaliana, L-lactate is generated by the reduction of pyruvate via L-lactate dehydrogenase, EC 1.1.1.27, but this enzyme does not efficiently catalyze the reverse reaction. Glycolate oxidase GOX3 is the enzyme that metabolizes L-lactate to pyruvate in vivo and may ensure the sustainment of low levels of L-lactate after its formation under normoxia. GOX3 does not display activity with natural electron acceptors such as cytochrome c, NAD+, or NADP+ suggests that it does not act as dehydrogenases in vivo. GOX3 plays a more prominent role in heterotrophic tissue than in autotrophic tissues. Enzyme GOX3 can rescue the cyb2 lethal phenotype in Saccharomyces cerevisiae. Possible involvement of GOX3 in controlling L-lactate homeostasis in roots) [Engqvist 2015]
Localisation in Arabidopsis thaliana: peroxisome (the enzyme contains a canonical peroxisomal targeting signal) [Engqvist 2015]
Source tissue in Arabidopsis thaliana: leaf (of mature (6-week-old) plants, not in young rosettes. GOX3 transcript accumulates continuously during dark-induced senescence, reaching a maximum 10 d after transfer to darkness) [Engqvist 2015]; root [Engqvist 2015]
Variants in Arabidopsis thaliana: enzyme knockout by construction of three T-DNA insertion lines for GOX3, gox3-1 (GK_523D09), gox3-2 (SALK_020909), and gox3-3 (SAIL_1156_F03), with insertions in exon 10, intron 10, and the 5' untranslated region, respectively. Neither the GOX3 loss-of-function mutants nor the overexpression lines showed phenotypical differences when compared with the wild type in standard growth conditions in both long- and short-day photoperiods. Loss of function of GOX3 induces metabolic rearrangements in roots that mirror wild-type responses under hypoxia. Conditional phenotype of gox3 mutant plants and complementation, overview [Engqvist 2015]
Subunits in Arabidopsis thaliana: x * 45000, SDS-PAGE [Engqvist 2015]
Cloning in Arabidopsis thaliana: N-terminally YFP-tagged enzyme expression and coexpression with a cyan fluorescent protein (CFP) fusion of PTS1, known to mediate localization to peroxisomes, in Nicotiana benthamiana leaves. GOX3 can rescue the cyb2 lethal phenotype in Saccharomyces cerevisiae [Engqvist 2015]

Protein in Satureja hortensis: studied in [Arzi 2010]
Natural substrates and products in Satureja hortensis: (S)-lactate + 2 ferricytochrome c -> pyruvate + 2 ferrocytochrome c + 2 H+ [Arzi 2010]
Substrates and products in Satureja hortensis: (S)-lactate + 2 potassium ferricyanide -> pyruvate + 2 reduced potassium ferricyanide + 2 H+ [Arzi 2010]
Cofactors in Satureja hortensis: flavocytochrome c [Arzi 2010]; the enzyme is active with potassium ferricyanide [Arzi 2010]
Inhibitors (-) in Satureja hortensis: malate (competitive inhibition) [Arzi 2010]
Ki in Satureja hortensis: 13 mM for malate (pH 8.0, temperature not specified in the publication) [Arzi 2010]; 27 mM for malate (pH 9.5, temperature not specified in the publication) [Arzi 2010]
KM in Satureja hortensis: 2.6 mM for (S)-lactate (pH 8.0, temperature not specified in the publication) [Arzi 2010]; 6 mM for potassium ferricyanide (pH 9.5, temperature not specified in the publication) [Arzi 2010]
Function in Satureja hortensis: physiological function (the enzyme is involved in respiration and energy production) [Arzi 2010]
Source tissue in Satureja hortensis: leaf (two isozymes) [Arzi 2010]
pH optimum in Satureja hortensis: 8-9.5 [Arzi 2010]
Names used in Satureja hortensis: flavocytochrome b2 [Arzi 2010]; L-(+)-lactate ferricytochrome c oxidoreductase [Arzi 2010]

Protein in Pseudomonas aeruginosa: lldD (Q9HV37), lldA (Q9I197) [Wang 2018]
Substrates and products in Pseudomonas aeruginosa: L-lactate + 2 ferricytochrome c -> pyruvate + 2 ferrocytochrome c + 2 H+ [Wang 2018]
Cofactors in Pseudomonas aeruginosa: FMN [Wang 2018]
KM in Pseudomonas aeruginosa: 0.336 mM for L-lactate (pH 7.4, temperature not specified in the publication) [Wang 2018]; 1.102 mM for L-lactate (pH 7.4, temperature not specified in the publication) [Wang 2018]
Function in Pseudomonas aeruginosa: physiological function (disruption of the lldD gene impairs the growth of this strain in L-lactate, but the mutant strain is still able to grow after a long lag phase. Deletion of both the LldD and LldA genes completely impairs the L-lactate utilization capacity of the strain) [Wang 2018]; physiological function (loss of LldA has little effect on L-lactate utilization. Deletion of both the LldD and LldA genes completely impairs the L-lactate utilization capacity of the strain) [Wang 2018]
Localisation in Pseudomonas aeruginosa: membrane [Wang 2018]
Cloning in Pseudomonas aeruginosa: expression in Escherichia coli [Wang 2018]
Application in Pseudomonas aeruginosa: medicine (both LldD and LldA are important for growth of Pseudomonas aeruginosa PAO1 in synthetic cystic fibrosis sputum medium) [Wang 2018]
Names used in Pseudomonas aeruginosa: lldA [Wang 2018]; LldD [Wang 2018]; PA4771 [Wang 2018]

Protein in Rhodovulum steppense: studied in [Eprintsev 2018]
Natural substrates and products in Rhodovulum steppense: (S)-lactate + 2 ferricytochrome c -> pyruvate + 2 ferrocytochrome c + 2 H+ [Eprintsev 2018]
KM in Rhodovulum steppense: 0.015 mM for (S)-lactate (pH and temperature not specified in the publication) [Eprintsev 2018]
Specific activity in Rhodovulum steppense: 4.75 µmol/min/mg (pH and temperature not specified in the publication) [Eprintsev 2018]
Subunits in Rhodovulum steppense: homodimer (2 * 68000, Na-DDS electrophoresis) [Eprintsev 2018]
Molecular weight in Rhodovulum steppense: 140000 Da [Eprintsev 2018]
pH optimum in Rhodovulum steppense: 8.2 [Eprintsev 2018]
pH range in Rhodovulum steppense: 7.6-8.5 (pH 7.6: about 50% of maximal activity, pH 8.5: about 60% of maximal activity) [Eprintsev 2018]
Temperature optimum in Rhodovulum steppense: 31 °C [Eprintsev 2018]
Storage in Rhodovulum steppense: -20°C, 1 week, the enzyme preparation retains 90% of its activity [Eprintsev 2018]; -20°C, 6 months, the enzyme preparation retains 4% of its activity [Eprintsev 2018]
Names used in Rhodovulum steppense: L-lactate:cytochrom c oxidoreductase [Eprintsev 2018]; L-LCO [Eprintsev 2018]

Protein in Ogataea polymorpha: studied in [Smutok 2017]
Natural substrates and products in Ogataea polymorpha: (S)-lactate + 2 ferricytochrome c -> pyruvate + 2 ferrocytochrome c + 2 H+ [Smutok 2017]
Substrates and products in Ogataea polymorpha: (S)-lactate + 2 ferricytochrome c -> pyruvate + 2 ferrocytochrome c + 2 H+ (absolute selectivity to L-lactate) [Smutok 2017]
Subunits in Ogataea polymorpha: homotetramer [Smutok 2017]
Application in Ogataea polymorpha: diagnostics (a mediatorless biosensor is developed that is based on flavocytochrome b2 immobilized onto gold nanoclusters for non-invasive L-lactate analysis of human liquids) [Smutok 2017]
Names used in Ogataea polymorpha: Fcb2 [Smutok 2017]; flavocytochrome b2 [Smutok 2017]; L-lactate:cytochrome c oxidoreductase [Smutok 2017]

Protein in Pseudomonas stutzeri: studied in [Hao 2007]
Molecular weight in Pseudomonas stutzeri: 45390 Da [Hao 2007]
pI in Pseudomonas stutzeri: 5.1 [Hao 2007]
Names used in Pseudomonas stutzeri: iLDH [Hao 2007]; L-LDH (FMN-dependent) [Hao 2007]; NAD+ - independent LDH [Hao 2007]

Protein in Pichia kudriavzevii: C5L36_0C03700 (A0A099P7X2) [Yamamoto 2019]
Natural substrates and products in Pichia kudriavzevii: (S)-lactate + 2 ferricytochrome c -> pyruvate + 2 ferrocytochrome c + 2 H+ [Yamamoto 2019]
Function in Pichia kudriavzevii: malfunction (the growth of the disruptant of cyb2A encoding a cytochrome b2 lactate dehydrogenase in Pichia kudriavzevii is severely impaired on medium supplemented with L-lactate) [Yamamoto 2019]; metabolism (Cyb2Ap plays a crucial role in the use of L-lactate) [Yamamoto 2019]
Names used in Pichia kudriavzevii: Cyb2A [Yamamoto 2019]; L-lactate cytochrome c oxidoreductase [Yamamoto 2019]

Protein in Ogataea angusta C-105: studied in [Smutok 2011]
Natural substrates and products in Ogataea angusta C-105: (S)-lactate + 2 ferricytochrome c -> pyruvate + 2 ferrocytochrome c + 2 H+ [Smutok 2011]; chromate-reducing ability of enzyme-overproducing recombinant cells, the highest chromate-reducing activity of the cells is achieved in the presence of 2,6-dichlorophenolindophenol [Smutok 2011]
Substrates and products in Ogataea angusta C-105: (S)-lactate + K3[Fe(CN)6] -> ? [Smutok 2011]; the enzyme has absolute specificity for L-lactate, yet is non-selective with respect to its electron acceptor [Smutok 2011]

Protein in Ogataea angusta tr1: HPODL_00048 (W1QKE8) [Smutok 2013]
Natural substrates and products in Ogataea angusta tr1: (S)-lactate + 2 ferricytochrome c -> pyruvate + 2 ferrocytochrome c + 2 H+ [Smutok 2013]; (S)-lactate + 2 flavocytochrome b2 -> pyruvate + 2 ferrocytochrome c + 2 H+ [Smutok 2013]
Substrates and products in Ogataea angusta tr1: development and evaluation of an enzymatic method exploiting an enzymatic oxidation of L-lactate to pyruvate coupled with nitrotetrazolium blue (NTZB) reduction to a colored product, formazan, overview. The main advantages of the proposed method when compared to the LDH (EC 1.1.1.27)-based routine approaches are a higher sensitivity, simple procedure of analysis, usage of inexpensive, nontoxic reagents, and small amount of the enzyme. The enzyme is absolutely specific for L-lactate [Smutok 2013]

Protein in Saccharomyces cerevisiae D273-10B/A1: studied in [Sakai 2010]
Natural substrates and products in Saccharomyces cerevisiae D273-10B/A1: L-lactate + ferricytochrome c -> pyruvate + ferrocytochrome c + H+ [Sakai 2010]

Protein in Rhodovulum steppense A-20s: studied in [Eprintsev 2018]
Natural substrates and products in Rhodovulum steppense A-20s: (S)-lactate + 2 ferricytochrome c -> pyruvate + 2 ferrocytochrome c + 2 H+ [Eprintsev 2018]

Protein in Pichia kudriavzevii SD108: C5L36_0C03700 (A0A099P7X2) [Yamamoto 2019]
Natural substrates and products in Pichia kudriavzevii SD108: (S)-lactate + 2 ferricytochrome c -> pyruvate + 2 ferrocytochrome c + 2 H+ [Yamamoto 2019]

Protein in Ogataea angusta 356: 356 [Smutok 2006]

Protein in Ogataea angusta K-105: K-105 [Smutok 2006]

References:
[Hatefi 1976] Hatefi, Y.; Stiggall, D.L. Metal-containing flavoprotein dehydrogenases (1976), The Enzymes, 3rd Ed. (Boyer, P. D. , ed. ), 13, 175-297.
[Pritchard 1971] Pritchard, G.G. An NAD+-independent L-lactate dehydrogenase from Rhizopus oryzae (1971), Biochim. Biophys. Acta, 250, 25-34.
[Blazy 1978] Blazy, B.; Bardet, M.; Baudras, A. A standard high-yield purification of L-(+)-lactate: cytochrome c oxidoreductase (cytochrome b2) from the yeast Hansenula anomala (1978), Anal. Biochem., 88, 624-633.
[Labeyrie 1978] Labeyrie, F.; Baudras, A.; Lederer, F. Flavocytochrome b 2 or L-lactate cytochrome c reductase from yeast (1978), Methods Enzymol., 53, 238-256.
[Black 1989] Black, M.T.; Gunn, F.J.; Chapman, S.K.; Reid, G.A. Structural basis for the kinetic differences between flavocytochromes b2 from the yeasts Hansenula anomala and Saccharomyces cerevisiae (1989), Biochem. J., 263, 973-976.
[Tegoni 1990] Tegoni, M.; Janot, J.M.; Labeyrie, F. Inhibition of L-lactate: cytochrome-c reductase (flavocytochrome b2) by product binding to the semiquinone transient. Loss of reactivity towards monoelectronic acceptors (1990), Eur. J. Biochem., 190, 329-342.
[Silvestrini 1993] Silvestrini, M.C.; Tegoni, M.; Celerier, J.; Desbois, A.; Gervais, M. Expression in Escherichia coli of the flavin and the haem domains of Hansenula anomala flavocytochrome b2 (flavodehydrogenase and b2 core) and characterization of the recombinant proteins (1993), Biochem. J., 295, 501-508.
[Keyhani 2004] Keyhani, J.; Keyhani, E.; Sattarahmady, N. Expression of L-lactate dehydrogenase isoenzymes during root development in Crocus sativus L. Corm (2004), Acta Hortic., 650, 109-117.
[Gaida 2003] Gaida, G.Z.; Stel'mashchuk, S.Y.; Smutok, O.V.; Gonchar, M.V. A new method of visualization of the enzymatic activity of flavocytochrome b2 in electrophoretograms (2003), Appl. Biochem. Microbiol., 39, 221-223.
[Smutok 2005] Smutok, O.; Gayda, G.; Gonchar, M.; Schuhmann, W. A novel L-lactate-selective biosensor based on flavocytochrome b2 from methylotrophic yeast Hansenula polymorpha (2005), Biosens. Bioelectron., 20, 1285-1290.
[Keyhani 2002] Keyhani, E.; Sattarahmady, N. Catalytic properties of three L-lactate dehydrogenases from saffron corms (Crocus sativus L.) (2002), Mol. Biol. Rep., 29, 163-166.
[Hao 2007] Hao, J.; Ma, C.; Gao, C.; Qiu, J.; Wang, M.; Zhang, Y.; Cui, X.; Xu, P. Pseudomonas stutzeri as a novel biocatalyst for pyruvate production from DL-lactate (2007), Biotechnol. Lett., 29, 105-110.
[Smutok 2006] Smutok, O.V.; Os'mak, G.S.; Gaida, G.Z.; Gonchar, M.V. Screening of yeasts producing stable L-lactate cytochrome c oxidoreductase and study of the regulation of enzyme synthesis (2006), Microbiology, 75, 20-24.
[Smutok 2007] Smutok, O.; Dmytruk, K.; Gonchar, M.; Sibirny, A.; Schuhmann, W. Permeabilized cells of flavocytochrome b2 over-producing recombinant yeast Hansenula polymorpha as biological recognition element in amperometric lactate biosensors (2007), Biosens. Bioelectron., 23, 599-605.
[Dmitruk 2008] Dmitruk, K.; Smutok, O.; Gonchar, M.; Sibirnyi, A. Construction of flavocytochrome b2-overproducing strains of the thermotolerant methylotrophic yeast Hansenula polymorpha (Pichia angusta) (2008), Microbiology, 77, 213-218.
[Sakai 2010] Sakai, H.; Nagahama, K.; Taguchi, H.; Akamatsu, T.; Morimura, S.; Kida, K.; Matsuoka, M. Functional replacement of yeast flavocytochrome b2 with bacterial L-lactate dehydrogenase (2010), J. Biosci. Bioeng., 110, 269-272.
[Arzi 2010] Arzi, L.; Keyhani, J.; Keyhani, E. Flavocytochrome b2 activity in Satureja hortensis L. leaves (2010), Acta Hortic., 853, 369-378.
[Smutok 2011] Smutok, O.; Broda, D.; Smutok, H.; Dmytruk, K.; Gonchar, M. Chromate-reducing activity of Hansenula polymorpha recombinant cells over-producing flavocytochrome b2 (2011), Chemosphere, 83, 449-454.
[Engqvist 2015] Engqvist, M.K.; Schmitz, J.; Gertzmann, A.; Florian, A.; Jaspert, N.; Arif, M.; Balazadeh, S.; Mueller-Roeber, B.; Fernie, A.R.; Maurino, V.G. Glycolate oxidase3, a glycolate oxidase homolog of yeast L-lactate cytochrome c oxidoreductase, supports L-lactate oxidation in roots of Arabidopsis (2015), Plant Physiol., 169, 1042-1061 .
[Smutok 2013] Smutok, O.; Karkovska, M.; Smutok, H.; Gonchar, M. Flavocytochrome b2-based enzymatic method of L-lactate assay in food products (2013), ScientificWorldJournal, 2013, 461284 .
[Karkovska 2015] Karkovska, M.; Smutok, O.; Stasyuk, N.; Gonchar, M. L-Lactate-selective microbial sensor based on flavocytochrome b2-enriched yeast cells using recombinant and nanotechnology approaches (2015), Talanta, 144, 1195-1200 .
[Wang 2018] Wang, Y.; Xiao, D.; Liu, Q.; Zhang, Y.; Hu, C.; Sun, J.; Yang, C.; Xu, P.; Ma, C.; Gao, C. Two NAD-independent l-lactate dehydrogenases drive L-lactate utilization in Pseudomonas aeruginosa PAO1 (2018), Environ. Microbiol. Rep., 10, 569-575 .
[Eprintsev 2018] Eprintsev, A.; Larchenkov, V.; Komarova, N.; Kovaleva, E.; Mitkevich, A.; Falaleeva, M.; Kompantseva, E. Purification and investigation of physicochemical and regulatory properties of homogeneous L-lactate cytochrom c oxidoreductase obtained from the nonsulfur purple bacterium Rhodovulum steppense (2018), Appl. Biochem. Microbiol., 54, 370-374 .
[Yamamoto 2019] Yamamoto, M.; Horie, M.; Fukushima, M.; Toyotome, T. Culture-based analysis of fungi in leaves after the primary and secondary fermentation processes during Ishizuchi-kurocha production and lactate assimilation of P. kudriavzevii (2019), Int. J. Food Microbiol., 306, 108263 .
[Smutok 2017] Smutok, O.; Karkovska, M.; Serkiz, R.; Vus, D.; Cenas, N.; Gonchar, M. A novel mediatorless biosensor based on flavocytochrome b2 immobilized onto gold nanoclusters for non-invasive L-lactate analysis of human liquids (2017), Sens. Actuators B Chem., 250, 469-475 .